L-leucine (Homo sapiens): relations recorded in Recon X
Pathway Commons derived these pairs by rule from the database's reactions. Any PMIDs belong to those reactions, and may not test the pair.

L-leucine is produced from 4-methyl-2-oxopentanoate [PMID 6933702, 9165094]; Apotransferrin [PMID 17466261]; Gly-Leu [PMID 964683, 4074331]; L-glutamate(1-) [PMID 6933702, 9165094]; Leu-Gly; Leu-Leu [PMID 1908238, 1931152]; Neuromedin N [PMID 1309362]; Prothrombin [PMID 17466261]; apo-[acyl-carrier protein] [PMID 17466261].
L-leucine is used to produce 4-methyl-2-oxopentanoate [PMID 6933702, 9165094]; Apotransferrin [PMID 911815, 10049700, 10574970, 11389679, 11557028, 11564694 and 4 more]; Gly-Leu [PMID 964683, 4074331]; L-glutamate(1-) [PMID 6933702, 9165094]; Leu-Gly; Leu-Leu [PMID 1908238, 1931152]; Neuromedin N [PMID 1309362]; Prothrombin [PMID 911815, 10049700, 10574970, 11389679, 11557028, 11564694 and 4 more]; adenosine 5'-monophosphate [PMID 911815, 1874447, 1998498, 2176490, 2785919, 3170595 and 23 more]; apo-[acyl-carrier protein] [PMID 911815, 10049700, 10574970, 11389679, 11557028, 11564694 and 4 more]; thioredoxin dithiol [PMID 1874447, 1998498, 2176490, 2785919, 3170595, 10591208 and 8 more].
L-leucine reacts with 2-oxoglutarate(2-) [PMID 6933702, 9165094]; Kinetensin 1-3 [PMID 1800960]; L-alanine [PMID 911815, 1874447, 1998498, 2176490, 2785919, 3170595 and 23 more]; L-argininium(1+) [PMID 911815, 8602861, 8661012, 10049700, 10395894, 10574970 and 15 more]; L-asparagine [PMID 911815, 1874447, 1998498, 2176490, 2785919, 3170595 and 23 more]; L-aspartate(1-) [PMID 911815, 1874447, 1998498, 2176490, 2785919, 3170595 and 23 more]; L-cysteine [PMID 911815, 1874447, 1998498, 2176490, 2785919, 3170595 and 23 more]; L-glutamate(1-) [PMID 911815, 1874447, 1998498, 2176490, 2785919, 3170595 and 23 more]; L-glutamine [PMID 911815, 1874447, 1998498, 2176490, 2785919, 3170595 and 23 more]; L-histidine [PMID 911815, 1874447, 1998498, 2176490, 2785919, 3170595 and 23 more]; L-isoleucine [PMID 911815, 1874447, 1998498, 2176490, 2785919, 3170595 and 23 more]; L-lysinium(1+) [PMID 911815, 1874447, 1998498, 2176490, 2785919, 3170595 and 23 more]; L-methionine [PMID 911815, 1874447, 1998498, 2176490, 2785919, 3170595 and 23 more]; L-phenylalanine [PMID 911815, 1800960, 1874447, 1998498, 2176490, 2785919 and 24 more]; L-proline [PMID 911815, 1874447, 1998498, 2176490, 2785919, 3170595 and 23 more]; L-serine [PMID 911815, 1874447, 1998498, 2176490, 2785919, 3170595 and 23 more]; L-threonine [PMID 911815, 1874447, 1998498, 2176490, 2785919, 3170595 and 23 more]; L-tryptophan [PMID 911815, 1874447, 1998498, 2176490, 2785919, 3170595 and 23 more]; L-tyrosine [PMID 911815, 1874447, 1998498, 2176490, 2785919, 3170595 and 23 more]; L-valine [PMID 911815, 1874447, 1998498, 2176490, 2785919, 3170595 and 23 more]; Neuromedin N (1-4) [PMID 1309362]; glycine [PMID 911815, 964683, 1874447, 1998498, 2176490, 2785919 and 25 more]; kinetensin (1-8) [PMID 1800960].